NBR1: innate immunity interactions
Curated in InnateDB. Organism: Homo sapiens.

- GABARAP interacts with NBR1 (physical association). pull down, epithelial cell, embryonic kidney cell line, PMID 19250911; affinity chromatography technology, PMID 20562859; pull down, epithelial cell, embryonic kidney cell line, PMID 23022382; affinity chromatography technology, PMID 19250911; affinity chromatography technology, PMID 24879152
- GABARAPL1 interacts with NBR1 (physical association). pull down, epithelial cell, embryonic kidney cell line, PMID 23022382; affinity chromatography technology, PMID 19250911
- GABARAPL2 interacts with NBR1 (physical association). two hybrid, PMID 19250911; pull down, epithelial cell, embryonic kidney cell line, PMID 19250911; affinity chromatography technology, PMID 20562859; pull down, epithelial cell, embryonic kidney cell line, PMID 23022382; affinity chromatography technology, PMID 19250911
- MAP1LC3B interacts with NBR1 (physical association). pull down, epithelial cell, embryonic kidney cell line, PMID 19250911; pull down, epithelial cell, embryonic kidney cell line, PMID 23022382; affinity chromatography technology, PMID 19250911; affinity chromatography technology, PMID 24879152
- MAP1LC3C interacts with NBR1 (physical association). pull down, epithelial cell, embryonic kidney cell line, PMID 19250911; pull down, epithelial cell, embryonic kidney cell line, PMID 23022382; affinity chromatography technology, PMID 19250911
- NBR1 interacts with MAP1LC3A (physical association). pull down, epithelial cell, embryonic kidney cell line, PMID 19250911; pull down, PMID 19427866; pull down, epithelial cell, embryonic kidney cell line, PMID 23022382; affinity chromatography technology, PMID 19250911; affinity chromatography technology, PMID 21935636
- NBR1 interacts with Spred2 (physical association). two hybrid, PMID 19822672; anti tag coimmunoprecipitation, epithelial cell, embryonic kidney cell line, PMID 19822672
- NBR1 physically interacts with NBR1 (physical interaction). anti tag coimmunoprecipitation, PMID 12813044; two hybrid, PMID 15802564
- SQSTM1 physically interacts with NBR1 (physical interaction). two hybrid, PMID 12813044; anti tag coimmunoprecipitation, PMID 12813044; two hybrid, PMID 15802564; pull down, PMID 16861740